FAM43A: innate immunity interactions
Curated in InnateDB. Organism: Homo sapiens.

PAF1 interacts with FAM43A (physical association; FAM43A dna). chromatin immunoprecipitation assay, epithelial cell, cervical cancer cell line, PMID 26217014
RTF1 interacts with FAM43A (physical association; FAM43A dna). chromatin immunoprecipitation assay, epithelial cell, cervical cancer cell line, PMID 26217014